# TMP269
Type: synthetic organic

Targets:
- histone deacetylase 4 [HDAC4] (inhibitor, inhibition; pIC50 6.8; human; PMID 23524983)
- histone deacetylase 5 [HDAC5] (inhibitor, inhibition; pIC50 7.0; human; PMID 23524983)
- histone deacetylase 7 [HDAC7] (inhibitor, inhibition; pIC50 7.4; human; PMID 23524983)
- histone deacetylase 9 [HDAC9] (inhibitor, inhibition; pIC50 7.6; human; PMID 23524983)